Biosynthesis of kosinostatin in Micromonospora sp. 28ISP2-46

Organism: Micromonospora sp. 28ISP2-46 (NCBI taxon 2749844)
Biosynthetic class: NRPS, Type I; PKS, Type II; saccharide, hybrid/tailoring (glycosyltransferase H1D33_25625; sugar subcluster rfbA, rfbB, H1D33_25635, H1D33_25630, H1D33_25620, H1D33_25620, H1D33_25625, H1D33_25620, H1D33_25615, H1D33_25610, H1D33_25595)
Locus: CP059322.1, positions 5660056-5708619
Annotation: completeness complete, quality questionable.

Compounds
- kosinostatin: bioactivity: antibacterial, cytotoxic; structure evidence: NMR; database ids pubchem:216205

We rediscovered kosinostatin from a Micromonospora strain and identified the BGC in its genome sequence based on homology to the previously published BGC (antiSMASH). Certain genes thought to be important to kosinostatin biosynthesis are missing from our cluster.

Genes, in cluster order
- H1D33_25545 (QLQ36600.1; 471 aa, - strand): UbiD family decarboxylase
- H1D33_25550 (QLQ40534.1; 230 aa, - strand): transglutaminase domain-containing protein
- H1D33_25555 (QLQ36601.1; 286 aa, - strand): methyltransferase domain-containing protein. predicted role: biosynthetic, additional; domains PCMT
- H1D33_25560 (QLQ36602.1; 500 aa, + strand): FAD-binding oxidoreductase. predicted role: biosynthetic, additional
- H1D33_25565 (QLQ40535.1; 356 aa, + strand): beta-lactamase family protein. predicted role: biosynthetic, additional
- H1D33_25570 (QLQ36603.1; 145 aa, + strand): Ohr family peroxiredoxin
- H1D33_25575 (QLQ36604.1; 267 aa, - strand): TetR/AcrR family transcriptional regulator. predicted role: regulatory
- H1D33_25580 (QLQ36605.1; 278 aa, - strand): NAD(P)H-binding protein. predicted role: other
- H1D33_25585 (QLQ36606.1; 151 aa, + strand): ester cyclase. predicted role: biosynthetic, additional; domains PF07366
- H1D33_25590 (QLQ36607.1; 347 aa, + strand): zinc-binding dehydrogenase. predicted role: biosynthetic, additional; domain order PKS_ER
- H1D33_25595 (QLQ36608.1; 327 aa, + strand): Gfo/Idh/MocA family oxidoreductase. predicted role: biosynthetic, additional
- H1D33_25600 (QLQ36609.1; 433 aa, - strand): hypothetical protein
- H1D33_25605 (QLQ36610.1; 929 aa, - strand): ATP-dependent helicase
- H1D33_25610 (QLQ36611.1; 344 aa, - strand): alpha-ketoacid dehydrogenase subunit beta. predicted role: biosynthetic, additional
- H1D33_25615 (QLQ40536.1; 313 aa, - strand): thiamine pyrophosphate-dependent dehydrogenase E1 component subunit alpha
- H1D33_25620 (QLQ36612.1; 493 aa, - strand): NDP-hexose 2,3-dehydratase family protein
- H1D33_25625 (QLQ36613.1; 431 aa, - strand): activator-dependent family glycosyltransferase. predicted role: biosynthetic, additional; domains MGT
- H1D33_25630 (76 aa, - strand): hypothetical protein
- H1D33_25635 (QLQ36614.1; 191 aa, + strand): dTDP-4-dehydrorhamnose 3,5-epimerase family protein. predicted role: biosynthetic, additional; domains dTDP_sugar_isom
- H1D33_25640 (QLQ36615.1; 150 aa, - strand): nuclear transport factor 2 family protein
- H1D33_25645 (QLQ36616.1; 335 aa, + strand): DMT family transporter. predicted role: transport
- H1D33_25650 (QLQ36617.1; 483 aa, + strand): MFS transporter. predicted role: transport
- H1D33_25655 (QLQ36618.1; 366 aa, - strand): alpha/beta fold hydrolase. predicted role: biosynthetic, additional; domains Abhydrolase_6, PF00561
- H1D33_25660 (QLQ36619.1; 277 aa, - strand): ABC transporter permease. predicted role: transport
- H1D33_25665 (QLQ36620.1; 358 aa, - strand): ATP-binding cassette domain-containing protein. predicted role: transport
- H1D33_25670 (QLQ36621.1; 262 aa, - strand): TetR/AcrR family transcriptional regulator. predicted role: regulatory
- H1D33_25675 (QLQ36622.1; 298 aa, - strand): NmrA/HSCARG family protein. predicted role: other
- H1D33_25680 (QLQ36623.1; 280 aa, - strand): NAD(P)H-binding protein. predicted role: other
- H1D33_25685 (QLQ36624.1; 144 aa, - strand): ester cyclase. predicted role: biosynthetic, additional; domains PF07366
- H1D33_25690 (QLQ36625.1; 85 aa, - strand): acyl carrier protein. predicted role: biosynthetic, additional; domain order ACP
- H1D33_25695 (QLQ36626.1; 402 aa, - strand): ketosynthase chain-length factor. predicted role: biosynthetic; domain order PKS_KS(Iterative-KS)
- H1D33_25700 (QLQ36627.1; 422 aa, - strand): beta-ketoacyl-[acyl-carrier-protein] synthase family protein. predicted role: biosynthetic; domain order PKS_KS(Iterative-KS)
- H1D33_25705 (QLQ36628.1; 117 aa, - strand): antibiotic biosynthesis monooxygenase
- H1D33_25710 (QLQ36629.1; 261 aa, + strand): SDR family NAD(P)-dependent oxidoreductase. predicted role: biosynthetic, additional; domain order PKS_KR
- H1D33_25715 (QLQ36630.1; 319 aa, + strand): SRPBCC family protein. predicted role: biosynthetic, additional; domain order Polyketide_cyc2 - Polyketide_cyc2
- H1D33_25720 (QLQ40537.1; 243 aa, - strand): SDR family oxidoreductase. predicted role: biosynthetic, additional; domain order PKS_KR
- rfbB (H1D33_25725, QLQ36631.1; 332 aa, - strand): dTDP-glucose 4,6-dehydratase. predicted role: biosynthetic, additional; domain order NAD_binding_4; EC 4.2.1.46
- rfbA (H1D33_25730, QLQ40538.1; 292 aa, + strand): glucose-1-phosphate thymidylyltransferase RfbA. predicted role: biosynthetic, additional; domains NTP_transf_3; EC 2.7.7.24
- H1D33_25735 (QLQ40539.1; 293 aa, + strand): AfsR/SARP family transcriptional regulator. predicted role: regulatory
- H1D33_25740 (QLQ36632.1; 232 aa, - strand): indole-3-glycerol-phosphate synthase
- H1D33_25745 (QLQ40540.1; 218 aa, - strand): N-(5'-phosphoribosyl)anthranilate isomerase
- H1D33_25750 (QLQ36633.1; 379 aa, - strand): acyl-CoA dehydrogenase family protein. predicted role: biosynthetic, additional; domains Acyl-CoA_dh_N, Acyl-CoA_dh_M, Acyl-CoA_dh_1
- H1D33_25755 (QLQ36634.1; 124 aa, - strand): ectoine synthase. predicted role: biosynthetic; domains ectoine_synt
- trpA (H1D33_25760, QLQ36635.1; 273 aa, - strand): tryptophan synthase subunit alpha. EC 4.2.1.20
- H1D33_25765 (QLQ36636.1; 346 aa, - strand): hypothetical protein
- H1D33_25770 (QLQ36637.1; 87 aa, - strand): acyl carrier protein. predicted role: biosynthetic, additional; domain order PP-binding
- H1D33_25775 (QLQ36638.1; 493 aa, - strand): AMP-binding protein. predicted role: biosynthetic, additional; domain order AMP-binding
- H1D33_25780 (QLQ36639.1; 258 aa, - strand): cyclase family protein

References: PMID 23790490, PMID 12002993, PMID 29403952